Regulon: CcpN regulon
Species: Streptococcus agalactiae 2603V/R
Database: RegPrecise 3
Biological process: Gluconeogenesis
Regulator family: CcpN
Regulator locus tag: SAG1672
Regulog: CcpN - Streptococcaceae
Regulator type: Transcription factor
Regulation mode: repressor
Size: 3 genes in 1 operons
Method: comparative genomics reconstruction; positions are relative to the first gene's start codon

Regulated operons:
Operon yqfL-ccpN-ppdK
  Site: ATATAATATAACATATAAAAT at -171 (score 5.7)
  yqfL (SAG1672): Predicted phosphotransferase
  ccpN (SAG1671): Gluconeogenesis transcriptional regulator CcpN, CcpN family
  ppdK (SAG1670): Pyruvate phosphate dikinase (EC 2.7.9.1)
